RPL28 (Homo sapiens): relations recorded in Comparative Toxicogenomics Database
Pathway Commons computed the links between genes from records about chemicals. Many just mean that two genes share a chemical or a treatment in the cited papers.

RPL28 has its expression controlled by FGF2 [PMID 37664457].
RPL28 has its state changed by AQP7 [PMID 11972053, 32406909]; AQP9 [PMID 11972053, 19341753, 32406909]; AS3MT [PMID 28537708, 32406909]; CTSL [PMID 23968587, 32406909]; GSTO1 [PMID 16930657, 32406909]; PNP [PMID 12928150, 19248796, 32406909]; SLCO1B1 [PMID 16479312, 32406909].
RPL28 is affected by (-)-epigallocatechin 3-gallate [PMID 22079256]; 4,4'-sulfonyldiphenol [PMID 34186270]; Bisphenol B [PMID 34186270]; CGP 52608 [PMID 28238834]; FR900359 [PMID 37730182]; Lactic Acid [PMID 30851411]; Mercury [PMID 16823088]; N(alpha)-methyl-L-tryptophan [PMID 31054353]; Vitamin E [PMID 19244175]; arsenite(3-) [PMID 32406909]; benzo[a]pyrene [PMID 27901495]; bisphenol A [PMID 34186270, 37567409]; bisphenol F [PMID 34186270]; butanal [PMID 26079696]; cadmium atom [PMID 24376830]; carbamazepine [PMID 25979313]; deguelin [PMID 33512557]; disodium selenite [PMID 18175754]; diuron [PMID 35967413]; doxorubicin [PMID 29385562]; fenpyroximate [PMID 33512557]; genistein [PMID 18847459]; ivermectin [PMID 32959892]; paracetamol [PMID 29067470]; perfluorohexanesulfonic acid [PMID 25812627].
RPL28 is affected by perfluorononanoic acid [PMID 25812627]; perfluorooctane-1-sulfonic acid [PMID 25812627]; perfluorooctanoic acid [PMID 25812627]; phenytoin [PMID 14741686]; potassium chromate [PMID 22079256]; propanal [PMID 26079696]; pyrimidifen [PMID 33512557]; quercetin [PMID 21632981]; ribonucleotide; rotenone [PMID 28374803, 33512557]; sodium arsenite [PMID 28595984, 30528433]; tebufenpyrad [PMID 33512557]; thifluzamide [PMID 33512557]; tunicamycin [PMID 29453283]; valproic acid [PMID 25979313, 29154799].
RPL28 is in a complex with G3BP1; RORA.